H2BC5
Organism: Homo sapiens
Identifier: P58876
Protein name: Histone H2B type 1-D

Regulation collected from pathway and interaction resources:
IRF1 (Interferon regulatory factor 1) activates H2BC5 [SPIKE; PMID 19129219]
KAT8+MSL1+MSL2+MSL3 complex inhibits H2BC5 [SIGNOR; PMID 21726816]
SLBP (Histone RNA hairpin-binding protein) activates H2BC5 [SIGNOR; PMID 19155325]
STK4 (Serine/threonine-protein kinase 4) acts on H2BC5 [dbPTM; PMID 12757711]
Signalling regulators without a cited paper, each acts on H2BC5: AURKB [PhosphoSite]; PRKACA, PRKX, PRKY [PhosphoSite, phosphoELM]
FOXP3 (Forkhead box protein P3) regulates transcription of H2BC5 [HTRIdb; PMID 20554955]
Phosphorylation at Ser15 by STK4 [dbPTM; PMID 12757711]; PRKACA [phosphoELM]; PRKX [phosphoELM]; PRKY [phosphoELM]
Phosphorylation at Ser33 by PRKACA [PhosphoSite, phosphoELM]; PRKX [PhosphoSite, phosphoELM]; PRKY [PhosphoSite, phosphoELM]
Monoubiquitination at Lys35 by MSL3 [SIGNOR; PMID 21726816]; MSL1 [SIGNOR; PMID 21726816]; MSL2 [SIGNOR; PMID 21726816]; KAT8 [SIGNOR; PMID 21726816]
Phosphorylation at Ser37 by PRKACA [PhosphoSite, phosphoELM]; PRKX [PhosphoSite, phosphoELM]; PRKY [PhosphoSite, phosphoELM]
Phosphorylation at Ser79 by AURKB [PhosphoSite]
Phosphorylation at Tyr84 by AURKB [PhosphoSite]

Intercellular roles and location: ecm, intracellular